Regulator: BAZ2B (bromodomain adjacent to zinc finger domain 2B)
Species: Homo sapiens
Database: CollecTRI2
Regulator class: DNA-binding transcription factor
Content: signed links from curated resources and from text mining of abstracts (ExTRI2); counts in brackets are statements of an increase or a decrease

Activated targets (1):
- IRF4 (interferon regulatory factor 4): ExTRI2; PMID 32712329
